Potassium Cyanide
Danio rerio, Comparative Toxicogenomics Database, MeSH D011190

Interactions in context:
- PDK2A protein affects the susceptibility to Potassium Cyanide (PMID 29879736)
